cyth4a (ZFIN:ZDB-GENE-090624-6)
GO-CAM causal activity model. Organism: Danio rerio.

Annotated activities:
- cyth4a acts causally upstream of or within epiboly involved in gastrulation with mouth forming second [PMID 28736167]